An enzyme

Reaction
* tetradecanoyl-CoA + an N-terminal-glycyl-[protein] = CoA + an N-terminal-N-tetradecanoylglycyl-[protein]

Reactions in KEGG
* Tetradecanoyl-CoA + N-Terminal-glycyl-[protein] <=> CoA + N-Terminal-N-tetradecanoylglycyl-[protein] (R03992)

Substrates
* tetradecanoyl-CoA; N-terminal-glycyl-[protein]

Products
* CoA; N-terminal-N-tetradecanoylglycyl-[protein]

The enzyme described above: glycylpeptide N-tetradecanoyltransferase
EC 2.3.1.97
Class: Transferases > Acyltransferases > Transferring groups other than aminoacyl groups
Systematic name: tetradecanoyl-CoA:N-terminal-glycine-[protein] N-tetradecanoyltransferase
Also called: NMT (gene name); peptide N-myristoyltransferase; myristoyl-CoA-protein N-myristoyltransferase; myristoyl-coenzyme A:protein N-myristoyl transferase; myristoylating enzymes; protein N-myristoyltransferase; tetradecanoyl-CoA:glycylpeptide N-tetradecanoyltransferase

Comment
* The enzyme catalyses the transfer of myristic acid from myristoyl-CoA to the amino group of the N-terminal glycine residue in a variety of eukaryotic proteins. It uses an ordered Bi Bi reaction in which myristoyl-CoA binds to the enzyme prior to the binding of the peptide substrate, and CoA release precedes the release of the myristoylated peptide. The enzyme from yeast is profoundly affected by amino acids further from the N-terminus, and is particularly stimulated by a serine residue at position 5.

Orthologs
* glycylpeptide N-tetradecanoyltransferase (NMT, K00671): human NMT1, NMT2; budding yeast NMT1; Arabidopsis NMT1

History
* EC 2.3.1.97 created 1989, modified 1990, modified 2018

References
* Guertin D et al. Identification of a 51-kilodalton polypeptide fatty acyl chain acceptor in soluble extracts from mouse cardiac tissue. Biochem Cell Biol 64:1249-55 (1986) PMID:3566958
* Heuckeroth RO et al. 11-(Ethylthio)undecanoic acid. A myristic acid analogue of altered hydrophobicity which is functional for peptide N-myristoylation with wheat germ and yeast acyltransferase. J Biol Chem 263:2127-33 (1988) PMID:3123489
* Towler DA et al. Purification and characterization of yeast myristoyl CoA:protein N-myristoyltransferase. Proc Natl Acad Sci U S A 84:2708-12 (1987) PMID:3106975
* McIlhinney RA et al. Characterization of human and rat brain myristoyl-CoA:protein N-myristoyltransferase: evidence for an alternative splice variant of the enzyme. Biochem J 333 ( Pt 3):491-5 (1998) PMID:9677304
* Farazi TA et al. Structures of Saccharomyces cerevisiae N-myristoyltransferase with bound myristoylCoA and peptide provide insights about substrate recognition and catalysis. Biochemistry 40:6335-43 (2001) PMID:11371195
